Organism: Homo sapiens
Source: CollecTRI2
Regulator class: transcription cofactor
Content: signed links from curated resources and from text mining of abstracts (ExTRI2); counts in brackets are statements of an increase or a decrease

Activated targets (28):
- AKT1 (AKT serine/threonine kinase 1): ExTRI2; PMID 20935639
- AR (androgen receptor): ExTRI2 (3 up, 0 down); PMID 20159969, 11439351
- ATF1 (activating transcription factor 1): ExTRI2, TRRUST; PMID 17565989
- ATR (ATR checkpoint kinase): ExTRI2 (2 up, 0 down); PMID 26565033
- CA9 (carbonic anhydrase 9): ExTRI2; PMID 34742153
- CCL5 (C-C motif chemokine ligand 5): ExTRI2; PMID 23998932
- CCND1 (cyclin D1): ExTRI2 (2 up, 0 down); PMID 26768588
- CD274 (CD274 molecule): ExTRI2; PMID 32206940, 37452413
- CDKN1A (cyclin dependent kinase inhibitor 1A): ExTRI2; PMID 24584189
- CNN1 (calponin 1): ExTRI2; PMID 37586220
- CSK (C-terminal Src kinase): ExTRI2; PMID 31125786
- CXCL10 (C-X-C motif chemokine ligand 10): ExTRI2; PMID 23998932
- HIF1A (hypoxia inducible factor 1 subunit alpha): ExTRI2 (2 up, 0 down); PMID 26697750
- HMOX1 (heme oxygenase 1): ExTRI2; PMID 32204510
- MAPK8 (mitogen-activated protein kinase 8): ExTRI2; PMID 26667168
- MMP13 (matrix metallopeptidase 13): ExTRI2; PMID 26667168
- MMP3 (matrix metallopeptidase 3): ExTRI2; PMID 26667168
- MMP9 (matrix metallopeptidase 9): ExTRI2; PMID 26667168
- MYH11 (myosin heavy chain 11): ExTRI2; PMID 37586220
- PAK1 (p21 (RAC1) activated kinase 1): ExTRI2; PMID 26667168
- RAC1 (Rac family small GTPase 1): ExTRI2; PMID 26667168
- SNAI1 (snail family transcriptional repressor 1): ExTRI2 (2 up, 0 down); PMID 25961936
- SNAI2 (snail family transcriptional repressor 2): ExTRI2; PMID 27486982
- STAT1 (signal transducer and activator of transcription 1): ExTRI2; PMID 15297606
- SUMO1 (small ubiquitin like modifier 1): ExTRI2; PMID 31125786
- TP53 (tumor protein p53): ExTRI2 (2 up, 0 down); PMID 37392066, 24608790, 24584189
- TXNIP (thioredoxin interacting protein): ExTRI2; PMID 37689128
- ZMIZ2 (zinc finger MIZ-type containing 2): ExTRI2; PMID 20159969

Repressed targets (27):
- MUC1 (mucin 1, cell surface associated): ExTRI2, TRRUST (0 up, 2 down); PMID 17717071
- OPN1SW (opsin 1, short wave sensitive): ExTRI2; PMID 20729845
- IRF1 (interferon regulatory factor 1): ExTRI2 (0 up, 3 down); PMID 12387893
- AHSP (alpha hemoglobin stabilizing protein): ExTRI2; PMID 25713074
- TFAP2A (transcription factor AP-2 alpha): ExTRI2; PMID 16329991
- VEGFA (vascular endothelial growth factor A): ExTRI2; PMID 34887661
- TNF (tumor necrosis factor): ExTRI2; PMID 30630513
- PGR (progesterone receptor): ExTRI2 (2 up, 1 down); PMID 17020914
- MITF (melanocyte inducing transcription factor): ExTRI2 (0 up, 11 down); PMID 14645519, 21519923, 11709556, 16368885, 19201870, 15760338, 18952894
- VIM (vimentin): ExTRI2 (0 up, 2 down); PMID 21317457, 37586220
- RELA (RELA proto-oncogene, NF-kB subunit): ExTRI2 (0 up, 2 down); PMID 15140884, 23152791
- STAT5A (signal transducer and activator of transcription 5A): ExTRI2 (0 up, 2 down); PMID 20854925
- SCNN1A (sodium channel epithelial 1 subunit alpha): ExTRI2 (0 up, 2 down); PMID 11390395
- NOS1 (nitric oxide synthase 1): ExTRI2; PMID 31642335
- NFATC1 (nuclear factor of activated T cells 1): ExTRI2 (0 up, 6 down); PMID 17442941, 18952894
- FOS (Fos proto-oncogene, AP-1 transcription factor subunit): ExTRI2; PMID 18952894
- IL17A (interleukin 17A): ExTRI2 (0 up, 2 down); PMID 30630513, 26194464
- PPARG (peroxisome proliferator activated receptor gamma): ExTRI2; PMID 16329991
- RB1 (RB transcriptional corepressor 1): ExTRI2; PMID 17020914
- NR3C2 (nuclear receptor subfamily 3 group C member 2): ExTRI2; PMID 15171715
- ADIPOQ (adiponectin, C1Q and collagen domain containing): ExTRI2; PMID 16329991
- STAT3 (signal transducer and activator of transcription 3): ExTRI2, TRRUST (5 up, 36 down); PMID 16098628, 19569236, 37197494, 28027695, 18676737, 19903771, 30630513, 32044269 and 26 more
- OSCAR (osteoclast associated Ig-like receptor): ExTRI2 (0 up, 5 down); PMID 17442941
- TCF4 (transcription factor 4): ExTRI2; PMID 16452319
- RORC (RAR related orphan receptor C): ExTRI2; PMID 26194464
- TNFSF11 (TNF superfamily member 11): ExTRI2 (1 up, 2 down); PMID 18952894, 26160841
- CEBPA (CCAAT enhancer binding protein alpha): ExTRI2 (0 up, 2 down); PMID 16329991

Targets with no sign in the literature, given a positive sign by the database's default rules (8):
- AXIN1 (axin 1): ExTRI2; PMID 37029301
- ERBB4 (erb-b2 receptor tyrosine kinase 4): ExTRI2; PMID 22584572
- ESR1 (estrogen receptor 1): ExTRI2, TRRUST; PMID 22174013
- GFI1 (growth factor independent 1 transcriptional repressor): ExTRI2; PMID 26951200
- KLF1 (KLF transcription factor 1): ExTRI2; PMID 25713074
- RORA (RAR related orphan receptor A): ExTRI2; PMID 20729845
- SDHA (succinate dehydrogenase complex flavoprotein subunit A): ExTRI2; PMID 36708515
- TRIB1 (tribbles pseudokinase 1): ExTRI2; PMID 20729845

Regulator: PIAS3 (protein inhibitor of activated STAT 3)
